DNOC
KEGG compound C18653
Also called: 4,6-Dinitro-o-cresol; 2,4-Dinitro-6-methylphenol

Properties:
- Formula: C7H6N2O5
- Exact mass: 198.0277
- Mol weight: 198.13

Classification:
- Pesticides > Pesticides > Herbicides > Nitrophenol herbicides

Cross-references:
- CAS: 534-52-1
- PubChem: 124489327
